Bcas3 (MGI:MGI:2385848)
GO-CAM causal activity model. Organism: Mus musculus.

Other statements:
- Bcas3 (located in cell periphery) [direct assay: PMID 16099728]
- Bcas3 (located in cytoplasm (part of stem cell)) [direct assay: PMID 16099728]